A KEGG ortholog group

[Pathways]
Cytokine-cytokine receptor interaction (map04060)
TGF-beta signaling pathway (map04350)
Hippo signaling pathway (map04390)
Ovarian steroidogenesis (map04913)

[Functional classification]
KEGG Orthology (KO) > Brite Hierarchies > Protein families: signaling and cellular processes > Cytokines and neuropeptides
Cytokines and neuropeptides > Cytokines > Transforming growth factors (RSTK binding)

This ortholog is bone morphogenetic protein 6.
KEGG ortholog K16620
Symbol: BMP6

[Genes in model organisms]
Homo sapiens (human): BMP6
Mus musculus (house mouse): Bmp6
Rattus norvegicus (rat): Bmp6
Danio rerio (zebrafish): bmp6

[Cross-references]
GO: 0070700

[References]
Celeste AJ et al. Identification of transforming growth factor beta family members present in bone-inductive protein purified from bovine bone. Proc Natl Acad Sci U S A 87:9843-7 (1990) PMID:2263636
